PRH2
Organism: Homo sapiens
Identifier: P02810
Protein name: Salivary acidic proline-rich phosphoprotein 1/2

Regulation collected from pathway and interaction resources:
- CSNK1D (Casein kinase I isoform delta) activates PRH2 [SIGNOR, iPTMnet; PMID 10684652]
- MAP4K2 (Mitogen-activated protein kinase kinase kinase kinase 2) acts on PRH2 [PhosphoSite, iPTMnet, phosphoELM; PMID 10684652]
- FOXP3 (Forkhead box protein P3) regulates transcription of PRH2 [HTRIdb; PMID 20554955]
- Phosphorylation at Ser24 by MAP4K2 [KEA, PhosphoSite, phosphoELM; PMID 10684652]; CSNK1D [SIGNOR; PMID 10684652]; CSNK1A1 [PhosphoSite]
- Phosphorylation at Ser38 by CSNK1A1 [PhosphoSite]
- Binding partners, no direction known: MUC7 [Lit-BM-17, SPIKE; PMID 16203048, 17145710]

Intercellular roles and location: ecm, extracellular, secreted